Thiamine diphosphate biosynthesis in Salmonella agona (strain SL483)

Class: Cofactor biosynthesis

Member: Phosphomethylpyrimidine synthase, gene thiC (SeAg_B4407), UniProt B5F1H7, EC 4.1.99.17
  5-amino-1-(5-phospho-beta-D-ribosyl)imidazole + S-adenosyl-L-methionine = 4-amino-2-methyl-5-(phosphooxymethyl)pyrimidine + CO + 5'-deoxyadenosine + formate + L-methionine + 3 H(+) [RHEA:24840]
  Cofactors: [4Fe-4S] cluster
  Evidence for the pathway: by sequence model
Member: Thiazole synthase, gene thiG (SeAg_B4403), UniProt B5F1H3, EC 2.8.1.10
  [ThiS sulfur-carrier protein]-C-terminal-Gly-aminoethanethioate + 2-iminoacetate + 1-deoxy-D-xylulose 5-phosphate = [ThiS sulfur-carrier protein]-C-terminal Gly-Gly + 2-[(2R,5Z)-2-carboxy-4-methylthiazol-5(2H)-ylidene]ethyl phosphate + 2 H2O + H(+) [RHEA:26297]
  Location: Cytoplasm
  Evidence for the pathway: by sequence model
Member: tRNA sulfurtransferase, gene thiI (SeAg_B0464), UniProt B5EXG6, EC 2.8.1.4
  [ThiI sulfur-carrier protein]-S-sulfanyl-L-cysteine + a uridine in tRNA + 2 reduced [2Fe-2S]-[ferredoxin] + ATP + H(+) = [ThiI sulfur-carrier protein]-L-cysteine + a 4-thiouridine in tRNA + 2 oxidized [2Fe-2S]-[ferredoxin] + AMP + diphosphate [RHEA:24176]
  [ThiS sulfur-carrier protein]-C-terminal Gly-Gly-AMP + S-sulfanyl-L-cysteinyl-[cysteine desulfurase] + AH2 = [ThiS sulfur-carrier protein]-C-terminal-Gly-aminoethanethioate + L-cysteinyl-[cysteine desulfurase] + A + AMP + 2 H(+) [RHEA:43340]
  Location: Cytoplasm
  Evidence for the pathway: by sequence model

Sub-pathway: 4-methyl-5-(2-phosphoethyl)-thiazole from 5-(2-hydroxyethyl)-4-methylthiazole
Step 1 of 1: Hydroxyethylthiazole kinase, gene thiM (SeAg_B2290), UniProt B5EXY6, EC 2.7.1.50
  5-(2-hydroxyethyl)-4-methylthiazole + ATP = 4-methyl-5-(2-phosphooxyethyl)-thiazole + ADP + H(+) [RHEA:24212]
  Cofactors: Mg(2+)
  Evidence for the pathway: by sequence model

Sub-pathway: thiamine phosphate from 4-amino-2-methyl-5-diphosphomethylpyrimidine and 4-methyl-5-(2-phosphoethyl)-thiazole
Step 1 of 1: Thiamine-phosphate synthase, gene thiE (SeAg_B4406), UniProt B5F1H6, EC 2.5.1.3
  2-[(2R,5Z)-2-carboxy-4-methylthiazol-5(2H)-ylidene]ethyl phosphate + 4-amino-2-methyl-5-(diphosphooxymethyl)pyrimidine + 2 H(+) = thiamine phosphate + CO2 + diphosphate [RHEA:47844]
  2-(2-carboxy-4-methylthiazol-5-yl)ethyl phosphate + 4-amino-2-methyl-5-(diphosphooxymethyl)pyrimidine + 2 H(+) = thiamine phosphate + CO2 + diphosphate [RHEA:47848]
  4-methyl-5-(2-phosphooxyethyl)-thiazole + 4-amino-2-methyl-5-(diphosphooxymethyl)pyrimidine + H(+) = thiamine phosphate + diphosphate [RHEA:22328]
  Cofactors: Mg(2+)
  Function: Condenses 4-methyl-5-(beta-hydroxyethyl)thiazole monophosphate (THZ-P) and 2-methyl-4-amino-5-hydroxymethyl pyrimidine pyrophosphate (HMP-PP) to form thiamine monophosphate (TMP).
  Evidence for the pathway: by sequence model

Sub-pathway: thiamine phosphate from thiamine
Step 1 of 1: Thiamine kinase, gene thiK (SeAg_B1977), UniProt B5F8E6, EC 2.7.1.89
  thiamine + ATP => thiamine phosphate + ADP + H(+) [RHEA:12012]
  Evidence for the pathway: by sequence model
